glutathione-disulfide reductase (EC 1.8.1.7): catalytic mechanism

The pyrimidine nucleotide-disulphide oxidoreductases are a family of proteins which transfer electrons from NAD(P)H via FAD to a redox-active disulphide bond in the enzyme active site, which then reduces the substrate. The structure of the ubiquitous enzyme glutathione reductase (EC 1.6.4.2), which helps protect cells from oxidative stress, is similar to trypanothione reductase (EC 1.6.4.8), lipoamide dehydrogenase (EC 1.8.1.4), higher eukaryotic thioredoxin reductase (EC 1.6.4.5) and mercuric reductase (1.16.1.1).
Reference protein: Glutathione reductase, mitochondrial, GSR (P00390) of Homo sapiens (Human)
Reaction: glutathione disulfide(2-) (CHEBI:58297) + NADPH (CHEBI:16474) + hydron (CHEBI:15378) => 2 glutathionate(1-) (CHEBI:57925) + NADP(+) (CHEBI:18009)

Catalytic residues:
- His511 (His467 in PDB 2gh5 chain B, CATH 3.30.390.30): hydrogen bond acceptor, hydrogen bond donor, proton acceptor, proton donor
- Glu516 (Glu472 in PDB 2gh5 chain B, CATH 3.30.390.30): activator, electrostatic stabiliser, hydrogen bond acceptor
- Tyr241 (Tyr197 in PDB 2gh5 chain A, CATH 3.50.50.60): activator
- Cys102 (Cys58 in PDB 2gh5 chain A, CATH 3.50.50.60): electrofuge, electrophile, nucleofuge, nucleophile
- Cys107 (Cys63 in PDB 2gh5 chain A, CATH 3.50.50.60): electrofuge, electrophile, hydrogen bond acceptor, hydrogen bond donor, nucleofuge, nucleophile, proton acceptor, proton donor
- Lys110 (Lys66 in PDB 2gh5 chain A, CATH 3.50.50.60): activator, electrostatic stabiliser, hydrogen bond donor
- Glu245 (Glu201 in PDB 2gh5 chain A, CATH 3.50.50.60): activator, electrostatic stabiliser, hydrogen bond acceptor

Mechanism proposal 1 (rating 3 of 3): Initially, the enzyme is in the oxidised state, with its redox active cysteines 58 and 63 forming a disulphide bond to each other. A hydride is transferred from NAD(P)H to FAD, a process facilitated by Glu201, Lys66 and Tyr197, as demonstrated by mutagenesis and structural studies. From there the electron makes an SN2 attack on the sulfur atom of Cys63, causing Cys58 to be displaced as thiolate. This residue is now ready to attack the substrate, which in all cases except mercuric reductase is another disulphide bond. His467 from the other subunit of the dimer has an essential role here, as shown by mutagenesis; first it seems to withdraw a proton from Cys58, activating the latter residue for a nucleophilic attack on the substrate. The proton is then poised to polarise the resulting Cys58-substrate mixed disulphide bond, making it vulnerable to attack from Cys63 to return the enzyme to its rest state. In addition to His467, another residue from the second subunit is found in the active site: Glu472 is shown to be essential by mutagenesis, and in structures is seen to orientate the catalytic Histidine.
Step 1. NADP eliminates a hydride ion, which attacks the FAD cofactor with concomitant double bond rearrangement.
Step 2. The FAD oxyanion collapses, initiating a nucleophilic attack on Cys63 in a substitution reaction that eliminates Cys58 from the disulfide bond.
Step 3. The FAD cofactor eliminates Cys63 with concomitant deprotonation of the nitrogen to which the hydride was added.
Step 4. His467B deprotonates Cys63A.
Step 5. Cys58 initiates a nucleophilic attack on the disulfide bond of oxidised glutathione in a substitution reaction, eliminating glutathione with concomitant deprotonation of His467B.
Step 6. Cys63 initiates a nucleophilic attack on Cys58 in a substitution reaction, eliminating glutathione with concomitant deprotonation of water.
Chemical components: enzyme-substrate complex formation, intermediate terminated, native state of cofactor regenerated, overall product formed, bimolecular nucleophilic substitution, hydride transfer, enzyme-substrate complex cleavage, aromatic bimolecular nucleophilic addition, proton transfer, native state of enzyme regenerated, intermediate collapse, cofactor used, overall reactant used, intermediate formation, rate-determining step, aromatic unimolecular elimination by the conjugate base
References: Substrate binding and catalysis by glutathione reductase as derived from refined enzyme: Substrate crystal structures at 2Å resolution (PMID:2585516); Human erythrocyte glutathione reductase: chemical mechanism and structure of the transition state for hydride transfer (PMID:1888731); Refined structure of glutathione reductase at 1.54 Å resolution (PMID:3656429); The catalytic mechanism of glutathione reductase as derived from x-ray diffraction analyses of reaction intermediates. (PMID:6822532); doi:10.1016/s0006-2952(02)01176-0; Alternative proton donors/acceptors in the catalytic mechanism of the glutathione reductase of Escherichia coli: the role of histidine-439 and tyrosine-99 (PMID:2558727)
